BioModels BIOMD0000000813: Anderson2015 - Qualitative behavior of systems of tumor-CD4+-cytokine interactions with treatments

Organism: Homo sapiens
Publication: doi:10.1002/mma.3370
Annotated as: NCIT:C15411

This is a mathematical model describing tumor-CD4+-cytokine interactions, with specific emphasis on the role that CD4+ T lymphocytes play in tumor regression.

Compartments: compartment (size 1) NCIT:C94498

Species
- x_Tumor_Cells: initial 0.5; CL:0001063
- y_CD4_T_Cells: initial 0.01; CL:0000492
- z_Cytokine: initial 0; NCIT:C20464

Reactions
1. Tumor_Growth: (nothing) => x_Tumor_Cells
   rate = compartment * Function_for_Tumor_Growth(r, x_Tumor_Cells, K)
   NCIT:C36294
2. Tumor_Killing: x_Tumor_Cells => (nothing)
   modifier: z_Cytokine (raises the rate)
   rate = compartment * Function_for_Tumor_Killing(delta, x_Tumor_Cells, z_Cytokine, m)
   GO:0008219, GO:0002418
3. CD4_Production: (nothing) => y_CD4_T_Cells
   modifier: x_Tumor_Cells (raises the rate)
   rate = compartment * Function_for_CD4_Production(beta, x_Tumor_Cells, y_CD4_T_Cells, k)
   NCIT:C18081
4. CD4_Death: y_CD4_T_Cells => (nothing)
   rate = compartment * a * y_CD4_T_Cells
   GO:0008219
5. CD4_Treatment: (nothing) => y_CD4_T_Cells
   rate = compartment * Constant_flux__irreversible(I_1)
   NCIT:C15351
6. Cytokine_Production: (nothing) => z_Cytokine
   modifiers: x_Tumor_Cells (raises the rate), y_CD4_T_Cells (raises the rate)
   rate = compartment * Function_for_Cytokine_Production(alpha, x_Tumor_Cells, y_CD4_T_Cells, b)
   GO:0002374
7. Cytokine_Loss: z_Cytokine => (nothing)
   rate = compartment * mu * z_Cytokine
8. Cytokine_Treatment: (nothing) => z_Cytokine
   rate = compartment * Constant_flux__irreversible(I_2)
   NCIT:C15411

Functions
- Constant_flux__irreversible(v) = v
- Function_for_Tumor_Growth(r, x, K) = r * x * (1 - x / K)
- Function_for_Tumor_Killing(delta, x, z, m) = delta * x * z / (m + x)
- Function_for_Cytokine_Production(alpha, x, y, b) = alpha * x * y / (b + x)
- Function_for_CD4_Production(beta, x, y, k) = beta * x * y / (k + x)

Parameters
r = 0.03; K = 1000; delta = 0.1; m = 1; beta = 0.02; k = 10; a = 0.02; alpha = 0.1; b = 0.1; mu = 47; I_1 = 10; I_2 = 0